Organism: Bos taurus
Type: enzyme
EC: 7.1.1.2
General function: Energy production and conversion
Specific function: Core subunit of the mitochondrial membrane respiratory chain NADH dehydrogenase (Complex I) that is believed to belong to the minimal assembly required for catalysis. Complex I functions in the transfer of electrons from NADH to the respiratory chain. The immediate electron acceptor for the enzyme is believed to be ubiquinone. This is the largest subunit of complex I and it is a component of the iron-sulfur (IP) fragment of the enzyme. It may form part of the active site crevice where NADH is oxidized.

Associated metabolites
Iron; NAD; Ubiquinol; QH2; NADH; Ubiquinone; Ubiquinol-6

Protein: NADH-ubiquinone oxidoreductase 75 kDa subunit, mitochondrial (gene NDUFS1, UniProt P15690, BMDBP00305)